IRE1 signaling and virus infection in animals and plants
Virus-induced ER stress and the unfolded protein response. Lingrui Zhang, et al. Front Plant Sci. 2012;3:293. PMC3531707, F4

IRE1 signaling and virus infection in animals and plants. In animals, IRE1 oligomerizes in the plane of the ER membrane in stressed cells, leading to trans-autophosphorylation and activation. Activated IRE1 mediates the sequence-specific cleavage of the XBP1 mRNA in higher eukaryotes, deleting a small RNA fragment (intron) and finally producing a spliced mRNA (XBP1s) with a frame shift in the coding sequence. Spliced XBP1s encodes a potent transcriptional activator (XBP1s), whereas the unspliced XBP1 mRNA (XBP1u) encodes an inhibitor of the UPR (XBP1u). In mammals, it seems that XBP1s regulates a subset of UPR genes that promote ERAD of misfolded proteins and refold proteins. In cultured Drosophila melanogaster cells, activated IRE1 can promote the cleavage of mRNAs, including XBP1 mRNA, leading to their degradation. This reduces the load on the stressed ER and might facilitate reprogramming of the ER-associated protein synthesis and translocation machinery. In cells infected by viruses such as HCV, the IRE1 pathway is manipulated by the virus via repressing the transcriptional activity of XBP1s. In addition, some viruses might also promote the IRE1-dependent mRNA decay as a means to manipulate the IRE1 pathway. In plants, IRE1 homologs were detected in the genomes of Arabidopsis and rice a decade ago. However, the target of IRE1 was not identified until 2011. The mRNA of transcriptional factor bZIP60 is the substrate of IRE1 in plants. Similar to XBP1 in animals, unspliced bZIP60 (bZIP60u) is processed by activated IRE1. The protein product (bZIP60s) translated from the spliced bZIP60 (bZIPs) is translocated into the nucleus to activate the expression of UPR genes such as chaperones. Different from XBP1u, plant bZIP60u protein, translated from bZIP60u mRNA, is retained in the ER membrane. Sensing unfolded proteins in the ER lumen, bZIP60u undergoes a proteolytic processing, releasing bZIP60s. A recent study has shown that the expression of bZIP60 was increased by PVX infection. However, the roles of the UPR pathway in virus infection have only begun to be investigated in plants. Critical unanswered questions need to be addressed in the future, such as whether viruses modulate the IRE1 pathway via inhibiting the transcriptional activity of bZIP60s (indicated by “?”).

Possible Drosophila melanogaster genes, matched automatically to the figure's text: Ire1, Xbp1, as
